Reaction: L-alanine + L-methionine = Met L ala L + H2O
Not balanced or not checked.

The same reaction in each source database:
- BiGG: L-Alanine + L-Methionine = H+ + H2O H2O + Met L ala L C8H16N2O3S
- ModelSEED: H2O + H+ + met-L-ala-L = L-Alanine + L-Methionine

Names: Aminopeptidase; methionyl aminopeptidase; MEAMP1(met-ala); aminopeptidase

Source identifiers: BiGG AMPEP14, ModelSEED rxn12636
MetaNetX MNXR137141
